Reaction: a di-trans,poly-cis-dolichyl phosphate + an alpha-D-Man-(1->2)-alpha-D-Man-(1->2)-alpha-D-Man-(1->3)-[alpha-D-Man-(1->2)-alpha-D-Man-(1->3)-[alpha-D-Man-(1->6)]-alpha-D-Man-(1->6)]-beta-D-Man-(1->4)-beta-D-GlcNAc-(1->4)-alpha-D-GlcNAc-diphospho-di-trans,poly-cis-dolichol = a di-trans,poly-cis-dolichyl beta-D-mannosyl phosphate + an alpha-D-Man-(1->2)-alpha-D-Man-(1->2)-alpha-D-Man-(1->3)-[alpha-D-Man-(1->2)-alpha-D-Man-(1->3)-alpha-D-Man-(1->6)]-beta-D-Man-(1->4)-beta-D-GlcNAc-(1->4)-alpha-D-GlcNAc-diphospho-di-trans,poly-cis-dolichol
Not balanced or not checked.

The same reaction in each source database:
- Rhea: an alpha-D-Man-(1->2)-alpha-D-Man-(1->2)-alpha-D-Man-(1->3)-[alpha-D-Man-(1->2)-alpha-D-Man-(1->3)-alpha-D-Man-(1->6)]-beta-D-Man-(1->4)-beta-D-GlcNAc-(1->4)-alpha-D-GlcNAc-diphospho-di-trans,poly-cis-dolichol + a di-trans,poly-cis-dolichyl beta-D-mannosyl phosphate = an alpha-D-Man-(1->2)-alpha-D-Man-(1->2)-alpha-D-Man-(1->3)-[alpha-D-Man-(1->2)-alpha-D-Man-(1->3)-[alpha-D-Man-(1->6)]-alpha-D-Man-(1->6)]-beta-D-Man-(1->4)-beta-D-GlcNAc-(1->4)-alpha-D-GlcNAc-diphospho-di-trans,poly-cis-dolichol + a di-trans,poly-cis-dolichyl phosphate + H(+)

Names: dolichyl-P-Man:Man7GlcNAc2-PP-dolichol alpha-1,6-mannosyltransferase
EC numbers: 2.4.1.260 (dolichyl-P-Man:Man7GlcNAc2-PP-dolichol alpha-1,6-mannosyltransferase)
Source identifiers: Rhea 29535
MetaNetX MNXR166586
